Regulog: Caur_3587 - Chloroflexia
Species: Chloroflexia
Database: RegPrecise 3
Regulator family: ArsR
Regulator type: Transcription factor
Regulation mode: repressor
Genomes: Herpetosiphon aurantiacus ATCC 23779 (5 genes); Chloroflexus aggregans DSM 9485 (2 genes); Roseiflexus sp. RS-1 (2 genes); Roseiflexus castenholzii DSM 13941 (3 genes); Chloroflexus sp. Y-400-fl (4 genes)
Most common sites: ATATTGACAATCTTCAATAT, ATATTGATTTTTTTCAATCT, ATATTGAAAATTTTCAATTT, ATATTGAATTAATTCGATAA, ATATTGACAATTGTCAATAT, TTATTGATGTATGTCAATAT

Regulated gene orthologs, most conserved first:
- Caur_3587 (transcriptional regulator, ArsR family): 5 of 5 genomes (Haur_0112, Cagg_0492, RoseRS_1223, Rcas_2310, Chy400_3868)
- PF07992 (FAD-dependent pyridine nucleotide-disulphide oxidoreductase): 3 of 5 genomes (Haur_2824, Cagg_0491, Chy400_3867)
- ubiE (SAM-dependent methyltransferase DSY4148 (UbiE paralog)): 3 of 5 genomes (Haur_0110, RoseRS_1224, Rcas_2312)
- MFS (transporter, major facilitator superfamily (MFS)): 2 of 5 genomes (Haur_2823, Chy400_3866)
- PF0583 (GCN5-related N-acetyltransferase (GNAT) domain): 2 of 5 genomes (Haur_0111, Rcas_2311)
